MNXR195189: laccase

Reaction: 2 ferricyanide (MNXM729731) + 2 H2O (WATER) = 2 ferrocyanide (MNXM729733) + O2 (MNXM735438)
Not balanced or not checked.
EC numbers: 1.10.3.2 (laccase)

The same reaction in each source database:
- SABIO-RK 15805: O2 + 2 Hexacyanoferrate(II) = 2 H2O + 2 Hexacyanoferrate(III)
